Organism: Synechococcus sp. (strain CC9902)

Sub-pathway: UDP from UMP (UMPK route)
Step 1 of 1: Uridylate kinase, gene pyrH (Syncc9902_1648), UniProt Q3AV98, EC 2.7.4.22
  UMP + ATP = UDP + ADP [RHEA:24400]
  Regulation: Allosterically activated by GTP. Inhibited by UTP.
  Location: Cytoplasm
  Evidence for the pathway: by sequence model

Sub-pathway: CTP from UDP
Step 2 of 2: CTP synthase, gene pyrG (Syncc9902_2235), UniProt Q3AUG4, EC 6.3.4.2
  UTP + L-glutamine + ATP + H2O = CTP + L-glutamate + ADP + phosphate + 2 H(+) [RHEA:26426]
  L-glutamine + H2O = L-glutamate + NH4(+) [RHEA:15889]
  UTP + NH4(+) + ATP = CTP + ADP + phosphate + 2 H(+) [RHEA:16597]
  Regulation: Allosterically activated by GTP, when glutamine is the substrate; GTP has no effect on the reaction when ammonia is the substrate. The allosteric effector GTP functions by stabilizing the protein conformation that binds the tetrahedral intermediate(s) formed during glutamine hydrolysis. Inhibited by the product CTP, via allosteric rather than competitive inhibition.
  Function: Catalyzes the ATP-dependent amination of UTP to CTP with either L-glutamine or ammonia as the source of nitrogen. Regulates intracellular CTP levels through interactions with the four ribonucleotide triphosphates.
  Evidence for the pathway: by sequence model

Pathway: CTP biosynthesis via de novo pathway (pyrimidine metabolism) in Synechococcus sp. (strain CC9902).
